MNXR201950: reaction in the MetaNetX namespace

Reaction: CTP (MNXM1103718) [side 1] + dGMP (MNXM736654) [side 2] = CTP (MNXM1103718) [side 2] + dGMP (MNXM736654) [side 1]
Mass and charge balanced. Transport between compartments.

The same reaction in each source database:
- Rhea 73635: dGMP(in) + CTP(out) = dGMP(out) + CTP(in)
